Pathway figure: Copper-Catalyzed Multicomponent Carbonylation of Alkenes via Radical-Relay Pathway
Paper: Recent Advances
in Single-Electron-Transfer-Mediated
Carbonylation. Le-Cheng Wang, et al. Chem Rev. 2025 Oct 22;126(1). PMC12810321, F65
